Nonsegmented Negative-Sense RNA Viruses Utilize N6-Methyladenosine (m6A) as a Common Strategy To Evade Host Innate Immunity
Nonsegmented Negative-Sense RNA Viruses Utilize N6-Methyladenosine (m6A) as a Common Strategy To Evade Host Innate Immunity. Mijia Lu, et al. J Virol. 2021 May;95(9):e01939-20. PMC8104112, F10

Model for how m6A methylation invades host innate immunity in NNS RNA viruses. The newly synthesized genome and antigenome of NNS RNA viruses are first methylated by m6A writer proteins, which are encapsidated by N protein to serve as a template for replication and transcription. Some of the genome and antigenome may not be encapsidated at an early stage in the virus replication cycle, particularly when the concentration of N protein is low. These unmodified antigenomes or genomes would be recognized by RIG-I to induce the IFN signaling pathway. m6A methylation in genome and antigenome prevents RIG-I binding, conformational change, oligomerization, and K63-linked polyubiquitination, which result in lower activation of MAVS and subsequent phosphorylation of IRF3, thereby inhibiting type I IFN production. In addition, YTHDF2 binds to the m6A-methylated genome and antigenome, which suppresses type I IFN signaling.

Automatic matches of the figure's words to Homo sapiens gene names (unchecked): RIGI, CTD, HFM1, KRT5, YTHDF2, RNF135, IFNA1
